Organism: Arabidopsis thaliana
EC: 2.6.1.44
Copies in the complex: 2

Reactions catalysed:
N-Acetyl-L-glutamate 5-semialdehyde + L-Glutamic acid => Oxoglutaric acid + N-Acetylornithine

Enzyme or complex: acetylornithine aminotransferase / N-succinyldiaminopimelate aminotransferase (Alanine--glyoxylate aminotransferase 2 homolog 1, mitochondrial, AGT2, UniProt Q940M2)